Organism: Escherichia coli K-12 MG1655
Source: EcoCyc 27.1

Reaction steps:
1. H+ + ammonium + 2-oxoglutarate + NADPH <=> L-glutamate + H2O + NADP+ (EC 1.4.1.4)
   enzyme: L-glutamate:NADP+ oxidoreductase (deaminating), encoded by gltD (b3213) + gltB (b3212); Km 2-oxoglutarate 240 µM, NADPH 14 µM; evidence: experimental, PMID 770440. Note: This reaction is reversible [PMID 6450]. The pH optimum for the reverse reaction is 9.4 [PMID 6450].
   enzyme: glutamate dehydrogenase, encoded by gdhA (b1761); inhibited by L-glutamine (competitive), D-glutamate (competitive), L-homoserine (competitive); Km ammonium 2530 µM, NADPH 59.7 µM, NADP+ 18.4 µM, L-glutamate 2300 µM, 2-oxoglutarate 680 µM; evidence: experimental, PMID 18294195. Note: The kinetic data shown here are based on assays at pH 8.0, 25 °C. The pH optimum is 9.0 in the deamination direction and 8.0 in the amination direction [PMID 18294195]. Additional reported Kms for this reaction include 6 mM for 2-oxoglutarate, 3.3 mM for ammonium, 13 µM for NADPH, 6.1 µM for NADP+, and 3.75 mM for L-glutamate. These assays were done at pH 8.5, 37 °C [PMID 3149742].  D-glutamate is a competitive inhibitor with respect to L-glutamate, with a Ki of 32mM [PMID 3149742].   Using E. coli B/r, L-glutamine was shown to be a competitive inhibitor with respect to ammonium, with a Ki of 60mM. L-homoserine is a competitive inhibitor with respect to ammonium and L-glutamine, with a corresponding Ki value of 25 mM [PMID 241744].

Genes (3): gltD, gltB, gdhA

Pathway name: L-glutamate biosynthesis III

Identifier: GLUTSYNIII-PWY
Pathway class: Glutamate Biosynthesis
Linked pathways: 2-oxoglutarate -> transport of 2-oxoglutarate
Evidence: experimental
References: PMID 241744

Summary:
There are two pathways by which E. coli synthesizes glutamate from ammonia. If complex sources of nitrogen are available, still other pathways (see below) become available and take over glutamate synthesis. 

The pathway shown here synthesizes glutamate directly from ammonia, α-ketoglutarate, and NADPH. 

The other is a cyclic pathway, which consists of two steps. First glutamine is synthesized from ammonia and glutamate in an ATP-requiring reaction. Then that amido group is transferred to α-ketoglutrate yielding glutamate. Because glutamine biosynthesis utilizes glutamate and the second reaction yields 2 molecules of glutamate, these two reactions function as a cycle (see ammonia assimilation cycle III), each turn of which utilizes one molecule each of ammonia, ATP, NADPH, and α-ketoglutarate to produce one molecule of glutamate. The pathway shown here also utilizes NADPH, and α-ketoglutarate, but it does not require ATP to drive the reaction. The Km for ammonia of this reaction is much higher than that of the ATP-driven cyclic pathway.

Expression of the two ammonia-to-glutamate pathways is regulated so that they operate under different environmental circumstances. The ATP-independent pathway functions when ammonia is abundant; the ATP-driven pathway functions when concentrations of ammonia are low. The ATP-independent pathway offers significant energy savings over the ATP-driven pathway, as the latter uses over 10 percent of the cell's total expenditure of ATP when it is active [PMID 11807064].

If complex sources of nitrogen are available, glutamate can be synthesized from arginine (L-arginine degradation II (AST pathway)) or proline (proline degradation) or from α-ketoglutarate by transamination of the amino group from arginine or aspartate. 

The complexity of glutamate biosynthesis reflects the quantitatively central role that the amino acid plays in the metabolism of E. coli. It is a major constituent of E. coli's proteins and because it is a major nitrogen donor for other biosyntheses, about 80% of the cell's nitrogen flows through glutamate when E. coli is growing on a medium containing ammonia as the total source of nitrogen. 

Review: Reitzer, L. (2004) "Biosynthesis of Glutamate, Aspartate, Asparagine, L -Alanine, and D -Alanine." EcoSal 3.6.1.3
